Reaction: Chloroquinazolinone + 2 2,6-dichloroindophenol + H2O = 2 Reduced 2,6-Dichlorophenolindophenol + 2-Chloroquinazolin-4-ol
Not balanced or not checked.

The same reaction in each source database:
- SABIO-RK: H2O + 2 2,6-Dichloroindophenol + Chloroquinazolinone = 2 Reduced 2,6-dichlorophenolindophenol + 2-Chloroquinazolin-4-ol

Names: aldehyde oxidase
EC numbers: 1.2.3.1 (aldehyde oxidase)
Source identifiers: SABIO-RK 14168
MetaNetX MNXR172068
